Reaction: (11R)-Carlactonoic acid + S-Adenosyl-L-methionine <=> (11R)-Methyl carlactonoate + S-Adenosyl-L-homocysteine
KEGG reaction R13561

## Equation
(11R)-Carlactonoic acid + S-Adenosyl-L-methionine <=> (11R)-Methyl carlactonoate + S-Adenosyl-L-homocysteine

## Compounds
- S-Adenosyl-L-methionine (C00019, C15H22N6O5S)
- S-Adenosyl-L-homocysteine (C00021, C14H20N6O5S)
- (11R)-Carlactonoic acid (C23076, C19H24O5)
- (11R)-Methyl carlactonoate (C23077, C20H26O5)

## Substrate-product pairs
- (11R)-Carlactonoic acid / (11R)-Methyl carlactonoate (RC00460)

## Pathways
- Carotenoid biosynthesis (map00906)
- Biosynthesis of secondary metabolites (map01110)

## Enzymes
- (EC 2.1.1.-)

## Orthologs
- carlactonoate methyltransferase (CLAMT, K28535): Arabidopsis AT4G36470

## Comment
- carlactonoate methyltransferase

## References
- Wakabayashi T et al. Specific methylation of (11R)-carlactonoic acid by an Arabidopsis SABATH  methyltransferase. Planta 254:88 (2021) PMID:34586497
